PHB1: pathway-derived functional interactions
Reactome functional interaction network. Organism: Homo sapiens.

PHB1 acts on [activation] BRAF, HRAS, KRAS, NRAS, YWHAB.
PHB1 acts on [catalysis, same complex, shared input] SMDT1.
PHB1 is acted on by [catalysis] PMPCA, PMPCB.
PHB1 is acted on by [expression control] CTCF, SIX5.
PHB1 is functionally linked, without direction, to [same complex] AFG3L2, MAIP1, PHB2, SPG7.